NOXA1: pathway-derived functional interactions
Reactome functional interaction network. Organism: Homo sapiens.

- NOXA1 is functionally linked, without direction, to [same complex, shared input] DVL2, FZD7, RAC1, RAC3, WNT5A.
- NOXA1 is functionally linked, without direction, to [same complex] CYBA, NCF1, NOX1, NOX3, NOXO1.